MNXR133340: aldose 1-dehydrogenase (NAD(+))

Reaction: NADH (MNXM10) + D-glucono-1,5-lactone (MNXM1369177) + H(+) (MNXM1) = Aldehydo-D-altrose (MNXM1102132) + NAD(+) (MNXM8)
Mass and charge balanced.
Compounds:
- NADH (MNXM10; chebi:57945), C21H27N7O14P2, charge -2, SMILES NC(=O)C1=CN([C@@H]2O[C@H](COP(=O)([O-])OP(=O)([O-])OC[C@H]3O[C@@H](N4C=NC5=C4N=CN=C5N)[C@H](O)[C@@H]3O)[C@@H](O)[C@H]2O)C=CC1
- D-glucono-1,5-lactone (MNXM1369177; chebi:16217), C6H10O6, charge 0, SMILES O=C1O[C@H](CO)[C@@H](O)[C@H](O)[C@H]1O
- H(+) (MNXM1; mnx:PROTON), H, charge 1, SMILES [H+]
- Aldehydo-D-altrose (MNXM1102132; chebi:229244), C6H12O6, charge 0, SMILES O=C[C@@H](O)[C@H](O)[C@H](O)[C@H](O)CO
- NAD(+) (MNXM8; chebi:57540), C21H26N7O14P2, charge -1, SMILES NC(=O)C1=CC=C[N+]([C@@H]2O[C@H](COP(=O)([O-])OP(=O)([O-])OC[C@H]3O[C@@H](N4C=NC5=C4N=CN=C5N)[C@H](O)[C@@H]3O)[C@@H](O)[C@H]2O)=C1
EC numbers: 1.1.1.121 (aldose 1-dehydrogenase (NAD(+)))

The same reaction in each source database:
- SABIO-RK 7271: NAD+ + D-Altrose = NADH + H+ + D-Aldonolactone
